Deactivation of photoactivated M opsin (OPN1MW2) by rhodopsin kinase GRK1 and C-arrestin (ARR3) in cone photoreceptors (Human)
GO-CAM causal activity model. Organism: Homo sapiens.
Gene products: ARR3, GNAT2, GRK1, OPN1MW2

Activities in causal order:
1. G protein-coupled receptor kinase activity, enabled by GRK1 [PMID 15946941]
   input: OPN1MW2 [GO_REF:0000024]
   occurs in: photoreceptor outer segment (part of retinal cone cell) [PMID 12601058]
   part of: negative regulation of opsin-mediated signaling pathway (part of desensitization of G protein-coupled receptor signaling pathway (part of photoresponse recovery)) [PMID 12601058]
   provides input for step 2 (ARR3 protein sequestering activity) [GO_REF:0000024]
2. protein sequestering activity, enabled by ARR3 [GO_REF:0000024]
   input: OPN1MW2 [GO_REF:0000024]
   occurs in: photoreceptor outer segment (part of retinal cone cell) [GO_REF:0000024]
   part of: negative regulation of opsin-mediated signaling pathway (part of desensitization of G protein-coupled receptor signaling pathway (part of photoresponse recovery)) [PMID 37268727]
   directly negatively regulates (-) step 3 (OPN1MW2 G protein-coupled photoreceptor activity) [GO_REF:0000024]
3. G protein-coupled photoreceptor activity, enabled by OPN1MW2 [PMID 15773913]
   input: GNAT2 [GO_REF:0000024]
   occurs in: cone photoreceptor disc membrane (part of retinal cone cell) [PMID 20579627]
   part of: transducin-mediated opsin signaling pathway (part of absorption of visible light (part of visual perception)) [PMID 15773913]